Possible Homo sapiens genes, matched automatically to the figure's text: ORM1

Caption: (A) Diagram of yeast de novo sphingolipid biosynthesis shown is derived from (). Enzymes are in ovals. Metabolites are in boxes. Increased color intensity indicates level of metabolite increase in response TORC2-Ypk1 activation. TORC2-Ypk1 signaling globally activates de novo sphingolipid biosynthesis via derepression of the SPT complex (; ; ), potentially increasing levels of all metabolites. However, Ypk1 also upregulates ceramide synthesis via phosphorylation of Lac1 and Lag1, thus primarily directing this increased flux towards ceramides and away from LCBs and LCBPs. (B) In the absence of Ypk1 mediated ceramide biosynthesis regulation, increased sphingolipid flux raises LCB and LCBP levels. This slows cell growth by activating autophagy. Thus, TORC2-Ypk1 signaling not only activates sphingolipid biosynthesis in response to stress, but also insulates this flux towards ceramides to prevent metabolite mediated crosstalk to the autophagy machinery.DOI: http://dx.doi.org/10.7554/eLife.03779.011
Paper: TORC2-dependent protein kinase Ypk1 phosphorylates ceramide synthase to stimulate synthesis of complex sphingolipids. Alexander Muir, et al. eLife. 2014;3:e03779. PMC4217029, F8
Pathway figure: TORC2-Ypk1 signaling globally activates sphingolipid synthesis, selectively directs flux toward ceramide metabolites, and prevents LCBP cross-talk to the autophagy pathway
